GALNT7-DT (Homo sapiens): relations recorded in Comparative Toxicogenomics Database

GALNT7-DT is affected by sodium arsenite [PMID 34032870].